ragulator complex protein LAMTOR2
KEGG ortholog K20398
Symbol: LAMTOR2

Pathways:
- Lysosome (map04142)
- mTOR signaling pathway (map04150)

Diseases:
- P14 deficiency (H01218)

Genes in model organisms:
- Homo sapiens (human): LAMTOR2
- Mus musculus (house mouse): Lamtor2
- Drosophila melanogaster (fruit fly): Lamtor2
- Caenorhabditis elegans (nematode): lmtr-2
- Rattus norvegicus (rat): Lamtor2
- Danio rerio (zebrafish): lamtor2

Cross-references:
- GO: 0005085

References:
- Wunderlich W et al. A novel 14-kilodalton protein interacts with the mitogen-activated protein kinase scaffold mp1 on a late endosomal/lysosomal compartment. J Cell Biol 152:765-76 (2001) doi:10.1083/jcb.152.4.765
